Epigenetic regulation of cardiac development and function by Polycomb Group and Trithorax Group Proteins
Epigenetic regulation of cardiac development and function by Polycomb Group and Trithorax Group Proteins. Q. Tian Wang. Dev Dyn. ;241(6):1021-1033. PMC3426356, Figure 6

The adult heart responds to stress, such as pressure overload or β-adrenergic stimulation, by hypertrophic growth of cardiomyocytes. This results in thickened myocardial walls and smaller ventricular chamber(s). The PcG protein Ezh2 represses cardiac hypertrophy through a Six1-dependent pathway. The TrxG protein Brg1 is required for development of the hypertrophic response.

Possible Homo sapiens genes, matched automatically to the figure's text: SMARCA4, EZH2, SIX1
